MRPL4 (SGD:S000004431)
Organism: Saccharomyces cerevisiae S288C
Type: Gene Ontology causal activity model

Annotated activities:
- MRPL4 acts causally upstream of or within mitochondrial large ribosomal subunit assembly [PMID 31053642]
- MRPL4 acts in mitochondrial translation [PMID 7828914]
- MRPL4 has structural constituent of ribosome [PMID 20404317]
Other statements:
- MRPL4 (located in mitochondrion) [PMID 24769239]
- MRPL4 (part of mitochondrial large ribosomal subunit) [PMID 20404317]